Action of first-generation chemotherapy (Docetaxel, cabazitaxel) in treating CRPC
Synergistic Strategies for Castration-Resistant Prostate Cancer: Targeting AR-V7, Exploring Natural Compounds, and Optimizing FDA-Approved Therapies. Muntajin Rahman, et al. Cancers (Basel). 2024 Aug;16(16). PMC11352813, F3

Mechanism of action of first-generation chemotherapy (Docetaxel, cabazitaxel) in treating CRPC. Docetaxel and cabazitaxel, both taxane-based chemotherapeutic drugs, exert their anticancer effects primarily by targeting microtubules. These drugs bind to β-tubulin, stabilizing microtubules and preventing their proper assembly. This disruption inhibits the G2-M phase transition of the cell cycle, leading to cell cycle arrest and apoptosis. Additionally, taxanes inhibit androgen receptor (AR) transcriptional activity by blocking FOXO1-mediated AR function, which is crucial in treating castration-resistant prostate cancer (CRPC). By obstructing AR signaling, taxanes effectively disrupt the growth and survival mechanisms of CRPC cells. Taxanes also promote apoptosis through the activation of pro-apoptotic proteins such as BAK and BAX while inhibiting anti-apoptotic proteins like BCL-2 and BCL-XL. This dual action triggers the intrinsic apoptotic pathway, characterized by the release of cytochrome c from mitochondria, culminating in cell death. Overall, the combination of microtubule stabilization, inhibition of AR signaling, and promotion of apoptosis underscores the therapeutic efficacy of docetaxel and cabazitaxel in managing CRPC
